EC 1.6.5.5: NADPH:quinone reductase (BRENDA) (part 3 of 3)

Variants:
- T53F (Tyr53Phe mutant displays a large increase in Km values for all substrates and the cofactor, but mainly towards 3-buten-2-one and propenal with a 30fold increase. For 3-penten-2-one, 3-nonen-2-one, 2-hexenal and 4-hydroxy-2-hexenal mutant also shows a decrease in kcat); Homo sapiens [Porte 2011]
- T59F (Tyr59Phe mutant exhibits almost the same kinetic parameter values as the wild-type enzyme for 2-alkenals,while the Km is increased for 4-hydroxy-2-hexenal); Homo sapiens [Porte 2011]

Subunits:
- dimer (2 * 38700, recombinant P1-ZCr is a noncovalent dimer, SDS-PAGE); Arabidopsis thaliana [Mano 2000]
- dimer (PtoQOR forms as a homologous dimer, each monomer containing two domains); Pseudomonas syringae [Pan 2009]
- dimer (gel filtration, 3 M NaCl); Homo sapiens [Porte 2011]
- homodimer (2 * 36000, SDS-PAGE); Saccharomyces cerevisiae [Fernandez 2007]
- homodimer (2 * 72000, analytical ultracentrifugation); Pseudomonas aeruginosa [Reis 2019]
- homodimer (2 * 72200, calculated from amino acid sequence); Pseudomonas aeruginosa [Reis 2019]
- homotetramer (4 * 36000, SDS-PAGE); Homo sapiens [Fernandez 2007]
- homotetramer (gel filtration, 0.3 M NaCl); Homo sapiens [Porte 2011]
- multimer (x * 36300, calculated and co-purification results); Staphylococcus aureus [Maruyama 2003]
- tetramer (4 * 25900, SDS-PAGE); Synechocystis sp. [Hervas 2012]
- tetramer (4 * 35000, SDS-PAGE); Camelus dromedarius, Cavia porcellus [Duhaiman 1995, Rao 1992b]

Molecular weight:
- 108000 Da (gel filtration); Synechocystis sp. [Hervas 2012]
- 14000 Da (gel filtration); Homo sapiens [Fernandez 2007]
- 140000 Da (gel filtration); Camelus dromedarius, Cavia porcellus [Duhaiman 1995, Rao 1992b]
- 25900 Da (4 * 25900, SDS-PAGE); Synechocystis sp. [Hervas 2012]
- 35000 Da (4 * 35000, SDS-PAGE); Camelus dromedarius, Cavia porcellus [Duhaiman 1995, Rao 1992b]
- 36000 Da (2 * 36000, SDS-PAGE); Saccharomyces cerevisiae [Fernandez 2007]
- 36000 Da (4 * 36000, SDS-PAGE); Homo sapiens [Fernandez 2007]
- 36300 Da (x * 36300, calculated and co-purification results); Staphylococcus aureus [Maruyama 2003]
- 38700 Da (2 * 38700, recombinant P1-ZCr is a noncovalent dimer, SDS-PAGE); Arabidopsis thaliana [Mano 2000]
- 70000 Da (gel filtration); Saccharomyces cerevisiae [Fernandez 2007]
- 83200 Da (gel filtration); Arabidopsis thaliana [Mano 2000]

pH optimum:
- 7; Camelus dromedarius [Duhaiman 1995]
- 7 (assay at); Escherichia coli [Valiauga 2017]
- 7.5 (assay); Pseudomonas syringae [Pan 2009]
- 7.5 (assay at); Homo sapiens, Saccharomyces cerevisiae [Fernandez 2007]
- 7.5-8 (assay at); Synechocystis sp. [Hervas 2012]
- 7.8 (assay at); Mus musculus [Simpanya 2010]
- 8; Arabidopsis thaliana [Mano 2000]

pH range:
- 4.5-10 (pH 4.5: about 60% of maximal activity, pH 10: about 50% of maximal activity); Camelus dromedarius [Duhaiman 1995]
- 7.5-9.2 (half-maximal activity at pH 7.5 and pH 9.2); Arabidopsis thaliana [Mano 2000]

Temperature optimum:
- 10-25 °C (assay at); Synechocystis sp. [Hervas 2012]
- 25 °C (assay at); Pseudomonas syringae, Mus musculus, Escherichia coli [Pan 2009, Simpanya 2010, Valiauga 2017]
- 35 °C; Camelus dromedarius [Duhaiman 1995]

Temperature range:
- 20-60 °C (about 60% of maximal activity at 20°C and at 60°C); Camelus dromedarius [Duhaiman 1995]

pI:
- 5.2 (calculated); Staphylococcus aureus [Maruyama 2003]

Thermal stability:
- 45 °C (10 min, 65% loss of activity); Cavia porcellus [Rao 1992a]
- 51 °C (10 min, complete loss of activity); Cavia porcellus [Rao 1992a]
- 80 °C (thermal denaturation); Thermus thermophilus [Shimomura 2003]

Stability:
- NADPH protects against inactivation caused by heat, NEM or H2O2; Cavia porcellus [Rao 1992a]
- very stable to freezing; Cavia porcellus [Rao 1992a]

Storage:
- -20°C, 5 months, stable; Camelus dromedarius [Duhaiman 1995]
- -20°C, less than 10% loss of activity after 4-6 weeks; Cavia porcellus [Rao 1992a]
- 4°C, 1 week, complete inactivation of purified enzyme; Homo sapiens, Saccharomyces cerevisiae [Fernandez 2007]
- 4°C, stable for at least 1 month; Camelus dromedarius [Duhaiman 1995]

Crystal structure:
- crystal structures of zeta-crystallin-like quinone oxidoreductase and its complexes with NADPH determined at 2.4 and 2.01 A resolution; Pseudomonas syringae [Pan 2009]
- crystallographic structure of human zeta-crystallin is reported. Enzyme shows a tetrameric structure; Homo sapiens [Porte 2011]
- native enzyme and its complex with NADPH at 2.3 A and 2.8 A resolution. QOR forms a homodimer in the crystal by interaction of the betaF-strands in domain II, forming a large beta-sheet that crosses the dimer interface. NADPH is located between the two domains in the QOR-NADPH complex. The disordered segment involved in the coenzyme binding of apo-QOR becomes ordered upon NADPH binding. The segment covers an NADPH-binding cleft and may serve as a lid. The 2'-phosphate group of the adenine of NADPH is surrounded by polar and positively charged residues in QOR, suggesting that QOR binds NADPH more readily than NADH. The putative substrate-binding site of QOR, is largely blocked by nearby residues; Thermus thermophilus [Shimomura 2003]
- structure in the free state at 2.3 A resolution. VAT-1 forms a dimer with the conserved NADPH-binding cleft on each protomer. The structure of VAT-1 in the NADP-bound state at 2.6 A resolution shows that NADP binds the binding cleft to create a putative active site with the nicotine ring; Homo sapiens [Kim 2021]

Cloning:
- expressed in Escherichia coli; Arabidopsis thaliana [Mano 2000]
- expressed in Escherichia coli as a His-tagged fusion protein; Homo sapiens [Porte 2011]
- expressed in Escherichia coli Rosetta(DE3)pLysS cells; Pseudomonas aeruginosa [Reis 2019]
- expression in Escherichia coli; Homo sapiens, Saccharomyces cerevisiae, Staphylococcus aureus [Fernandez 2007, Maruyama 2003]
- expression in Escherichia coli, expression of TmQR1 is lethal to the cells, it is not possible to purify enough protein for further analysis; Triticum monococcum [Greenshields 2005]
- expression of His-tagged enzyme in Escherichia coli; Mus musculus [Simpanya 2010]
- gene arsH; Synechocystis sp. [Hervas 2012]

Purification:
- HiTrap column chromatography; Pseudomonas aeruginosa [Reis 2019]
- the quinone oxidoreductase activity of purified his-tagged recombinant mouse zeta-crystallin is comparable to that of purified native guinea pig lens zeta-crystallin, and to that of recombinant guinea pig zeta-crystallin. The method permits production of substantial amounts of recombinant zeta-crystallin for conducting studies on the biological role of this protein; Mus musculus [Simpanya 2010]
- using Ni-NTA chromatography; Homo sapiens [Porte 2011]

Application:
- environmental protection (NfsA has potential applications in the biodegradation of nitroaromatic environment pollutants, e.g. explosives); Escherichia coli [Valiauga 2017]
- medicine (NfsA has potential applications in the anticancer strategy gene-directed enzyme prodrug therapy); Escherichia coli [Valiauga 2017]
- medicine (QAO does not possess a protective role in menadione-induced free radical production and DNA damage in human cancer cells. Under aerobic conditions, menadiol produced by QAR is readily oxidized to menadione by two 1-electron steps producing the semiquinone and the parent quinone with concomitant production of superoxide anion, which leads to generation of hydroxyl radicals); Homo sapiens [Nutter 1992]

Names used:
- ArsH; Synechocystis sp. [Hervas 2012]
- NAD(P)H:quinone reductase; Pseudomonas aeruginosa [Reis 2019]
- NADPH quinone acceptor oxidoreductase; Homo sapiens [Nutter 1992]
- NADPH-dependent quinone reductase; Synechocystis sp. [Hervas 2012]
- NADPH:azodicarbonyl/quinone reductase; Arabidopsis thaliana [Mano 2000]
- NADPH:quinone oxidoreductase; Cavia porcellus, Arabidopsis thaliana [Mano 2000]
- NfsA; Escherichia coli [Valiauga 2017]
- nitroreductase A; Escherichia coli [Valiauga 2017]
- old yellow enzyme; Trypanosoma cruzi [Uchiyama 2005]
- ORF 17150; Giardia intestinalis [Mueller 2021]
- P1-ZCr; Arabidopsis thaliana [Mano 2000]
- P1-zeta-crystallin; Cavia porcellus, Arabidopsis thaliana [Mano 2000]
- PA0660; Pseudomonas aeruginosa [Reis 2019]
- PtoQOR; Pseudomonas syringae [Pan 2009]
- QAO; Homo sapiens [Nutter 1992]
- Qor; Thermus thermophilus [Shimomura 2003]
- QorA; Staphylococcus aureus [Maruyama 2003]
- TcOYE; Trypanosoma cruzi [Uchiyama 2005]
- TmQR1; Triticum monococcum [Greenshields 2005]
- VAT-1; Homo sapiens [Kim 2021]
- vesicle amine transport protein-1; Homo sapiens [Kim 2021]
- ZCr; Cavia porcellus [Mano 2000]
- zeta-Crystallin; Homo sapiens, Saccharomyces cerevisiae, Cavia porcellus, Mus musculus [Fernandez 2007, Porte 2009, Huang 1990, Simpanya 2010, Porte 2011]
- Zta1; Saccharomyces cerevisiae [Crosas 2015]
- Zta1p; Saccharomyces cerevisiae [Fernandez 2007, Porte 2009]

References:
[Rao 1992a] Rao, P.V.; Krishna, C.M.; Zigler, J.S. Identification and characterization of the enzymatic activity of zeta-Crystallin from guinea pig lens (1992), J. Biol. Chem., 267, 96-102.
[Duhaiman 1995] Duhaiman, A.S.; Rabbani, N.; AlJafari, A.A.; Alhomida, A.S. Purification and characterization of zeta-crystallin from the camel lens (1995), Biochem. Biophys. Res. Commun., 215, 632-640.
[Rao 1992b] Rao, P.V.; Zigler, J.S. Purification and characterization of zeta-crystallin/quinone reductase from guinea pig liver (1992), Biochim. Biophys. Acta, 1117, 315-320.
[Shimomura 2003] Shimomura, Y.; Kakuta, Y.; Fukuyama, K. Crystal structures of the quinone oxidoreductase from Thermus thermophilus HB8 and its complex with NADPH: Implication for NADPH and substrate recognition (2003), J. Bacteriol., 185, 4211-4218.
[Uchiyama 2005] Uchiyama, N.; Kabututu, Z.; Kubata, B.K.; Kiuchi, F.; Ito, M.; Nakajima-Shimada, J.; Aoki, T.; Ohkubo, K.; Fukuzumi, S.; Martin, S.K.; Honda, G.; Urade, Y. Antichagasic activity of komaroviquinone is due to generation of reactive oxygen species catalyzed by Trypanosoma cruzi old yellow enzyme (2005), Antimicrob. Agents Chemother., 49, 5123-5126.
[Greenshields 2005] Greenshields, D.L.; Liu, G.; Selvaraj, G.; Wei, Y. Differential regulation of wheat quinone reductases in response to powdery mildew infection (2005), Planta, 222, 867-875.
[Pan 2009] Pan, X.; Zhang, H.; Gao, Y.; Li, M.; Chang, W. Crystal structures of Pseudomonas syringae pv. tomato DC3000 quinone oxidoreductase and its complex with NADPH. (2009), Biochem. Biophys. Res. Commun., 390, 597-602.
[Fernandez 2007] Fernandez, M.R.; Porte, S.; Crosas, E.; Barbera, N.; Farres, J.; Biosca, J.A.; Pares, X. Human and yeast zeta-crystallins bind AU-rich elements in RNA (2007), Cell. Mol. Life Sci., 64, 1419-1427.
[Porte 2009] Porte, S.; Crosas, E.; Yakovtseva, E.; Biosca, J.A.; Farres, J.; Fernandez, M.R.; Pares, X. MDR quinone oxidoreductases: the human and yeast zeta-crystallins (2009), Chem. Biol. Interact., 178, 288-294.
[Mano 2000] Mano, J.; Babiychuk, E.; Belles-Boix, E.; Hiratake, J.; Kimura, A.; Inze, D.; Kushnir, S.; Asada, K. A novel NADPH:diamide oxidoreductase activity in Arabidopsis thaliana P1 zeta-crystallin (2000), Eur. J. Biochem., 267, 3661-3671.
[Huang 1990] Huang, Q.L.; Du, X.Y.; Stone, S.H.; Amsbaugh, D.F.; Datiles, M.; Hu, T.S.; Zigler, J.S. Association of hereditary cataracts in strain 13/N guinea-pigs with mutation of the gene for zeta-crystallin (1990), Exp. Eye Res., 50, 317-325.
[Simpanya 2010] Simpanya, M.F.; Leverenz, V.R.; Giblin, F.J. Expression and purification of his-tagged recombinant mouse zeta-crystallin (2010), Protein Expr. Purif., 69, 147-152.
[Nutter 1992] Nutter, L.M.; Ngo, E.O.; Fisher, G.R.; Gutierrez, P.L. DNA strand scission and free radical production in menadione-treated cells. Correlation with cytotoxicity and role of NADPH quinone acceptor oxidoreductase (1992), J. Biol. Chem., 267, 2474-2479.
[Maruyama 2003] Maruyama, A.; Kumagai, Y.; Morikawa, K.; Taguchi, K.; Hayashi, H.; Ohta, T. Oxidative-stress-inducible qorA encodes an NADPH-dependent quinone oxidoreductase catalysing a one-electron reduction in Staphylococcus aureus (2003), Microbiology, 149, 389-398.
[Hervas 2012] Hervas, M.; Lopez-Maury, L.; Leon, P.; Sanchez-Riego, A.M.; Florencio, F.J.; Navarro, J.A. ArsH from the cyanobacterium Synechocystis sp. PCC 6803 is an efficient NADPH-dependent quinone reductase (2012), Biochemistry, 51, 1178-1187.
[Porte 2011] Porte, S.; Moeini, A.; Reche, I.; Shafqat, N.; Oppermann, U.; Farres, J.; Pares, X. Kinetic and structural evidence of the alkenal/one reductase specificity of human zeta-crystallin (2011), Cell. Mol. Life Sci., 68, 1065-1077.
[Valiauga 2017] Valiauga, B.; Williams, E.M.; Ackerley, D.F.; Cenas, N. Reduction of quinones and nitroaromatic compounds by Escherichia coli nitroreductase A (NfsA) Characterization of kinetics and substrate specificity (2017), Arch. Biochem. Biophys., 614, 14-22 .
[Crosas 2015] Crosas, E.; Sumoy, L.; Gonzalez, E.; Diaz, M.; Bartolome, S.; Farres, J.; Pares, X.; Biosca, J.A.; Fernandez, M.R. The yeast zeta-crystallin/NADPH quinone oxidoreductase (Zta1p) is under nutritional control by the target of rapamycin pathway and is involved in the regulation of argininosuccinate lyase mRNA half-life (2015), FEBS J., 282, 1953-1964 .
[Reis 2019] Reis, R.A.G.; Salvi, F.; Williams, I.; Gadda, G. Kinetic investigation of a presumed nitronate monooxygenase from Pseudomonas aeruginosa PAO1 establishes a new class of NAD(P)H quinone reductases (2019), Biochemistry, 58, 2594-2607 .
[Mueller 2021] Mueller, J.; Heller, M.; Uldry, A.C.; Braga, S.; Mueller, N. Nitroreductase activites in Giardia lamblia ORF 17150 encodes a quinone reductase with nitroreductase activity (2021), Pathogens, 10, 129 .
[Kim 2021] Kim, S.; Mori, T.; Chek, M.; Furuya, S.; Matsumoto, K.; Yajima, T.; Ogura, T.; Hakoshima, T. Structural insights into vesicle amine transport-1 (VAT-1) as a member of the NADPH-dependent quinone oxidoreductase family (2021), Sci. Rep., 11, 2120 .